# Foxc1 (forkhead box C1)

Organism: Mus musculus
Source: TRRUST v2
Content: regulatory links found by sentence-based text mining and checked by hand

Activated targets (8):
- Cxcl12 (C-X-C motif chemokine ligand 12): PMID 22248045, 24590069
- Cxcr4 (C-X-C motif chemokine receptor 4): PMID 18187037
- Dll4 (delta like canonical Notch ligand 4): PMID 18545664, 16678147
- Hey2 (hairy/enhancer-of-split related with YRPW motif 2): PMID 18545664
- Msx2 (msh homeobox 2): PMID 23145080
- Runx2 (runt related transcription factor 2): PMID 23145080
- Snai1 (snail family zinc finger 1): PMID 22911555
- Tbx1 (T-box 1): PMID 12533514
